# Denecimig (USAN/INN)
KEGG drug D12797
Also called: Denecimig (genetical recombination) (JAN); Frehemgo (TN)

## Properties
- Formula: C6464H9949N1712O2024S45
- Exact mass: 145380.5643
- Mol weight: 145470.42
- Type: Peptide Bispecific antibody
- Sequence: (A chain) EVQLVESGGG LVQPGRSLRL SCAASGFTFH DYAMHWVRQV PGKGLEWVSG ISWRGDIGGY VKSVKGRFTI SRDNAKNSLY LQMNSLRAED TALYYCVKSY GSGSFYNAFD SWGQGTLVTV SSASTKGPSV FPLAPCSRST SESTAALGCL VKDYFPEPVT VSWNSGALTS GVHTFPAVLQ SSGLYSLSSV VTVPSSSLGT KTYTCNVDHK PSNTKVDKRV ESKYGPPCPP CPAPEFLGGP SVFLFPPKPK DTLMISRTPE VTCVVVDVSQ EDPEVQFNWY VDGVEVHNAK TKPREEQFNS TYRVVSVLTV LHQDWLNGKE YKCKVSNKGL PSSIEKTISK AKGQPREPQV YTLPPSQEEM TKNQVSLTCL VKGFYPSDIA VEWESNGQPE NNYKTTPPVL DSDGSFFLYS RLTVDKSRWQ EGNVFSCSVM HEALHNHYTQ KSLSLSLG (B chain) EVQLVQSGAE VKKPGESLRI SCKGSGYSFS TSWIVWVRQM PGKGLEWMGM IDPSDSFTSY SPSFQGHVTI SADKSISTAY LQWSSLKASD TAMYYCARLH YYNSEEFDVW GQGTLVTVSS ASTKGPSVFP LAPCSRSTSE STAALGCLVK DYFPEPVTVS WNSGALTSGV HTFPAVLQSS GLYSLSSVVT VPSSSLGTKT YTCNVDHKPS NTKVDKRVES KYGPPCPPCP APEFLGGPSV FLFPPKPKDT LMISRTPEVT CVVVDVSQED PEVQFNWYVD GVEVHNAKTK PREEQFNSTY RVVSVLTVLH QDWLNGKEYK CKVSNKGLPS SIEKTISKAK GQPREPQVYT LPPSQEEMTK NQVSLTCLVK GFYPSDIAVE WESNGQPENN YKTTPPVLDS DGSFLLYSKL TVDKSRWQEG NVFSCSVMHE ALHNHYTQKS LSLSLG (C chain) EIVLTQSPGT LSLSPGERAT LSCRASQSVS SSYLAWYQQK PGQAPRLLIY GQSSRTRGIP DRFSGSGSGT DFTLTISRLE PEDFAVYYCQ QFGDSQLFTF GQGTKLEIKR TVAAPSVFIF PPSDEQLKSG TASVVCLLNN FYPREAKVQW KVDNALQSGN SQESVTEQDS KDSTYSLSST LTLSKADYEK HKVYACEVTH QGLSSPVTKS FNRGEC (D chain) DIQMTQSPST LSASVGDRVT ITCRASQSIS SWLAWYQQKP GKAPKFLIYK ASKLERGTPS RFSGSGSGTE FSLTISSLQP DDFATYYCLE YSSYIRTFGQ GTKVEIKRTV AAPSVFIFPP SDEQLKSGTA SVVCLLNNFY PREAKVQWKV DNALQSGNSQ ESVTEQDSKD STYSLSSTLT LSKADYEKHK VYACEVTHQG LSSPVTKSFN RGEC (Disulfide bridge: A22-A96, A136-D214, A149-A205, A228-B226, A231-B229, A263-A323, A369-A427, B22-B96, B134-C216, B147-B203, B261-B321, B367-B425, C23-C89, C136-C196 D23-D88, D134-D194)

## Efficacy
- Bleeding suppressant

## Targets
- F9a
- F10

## Pathways of the targets
- Complement and coagulation cascades (hsa04610)

## Classification
- Target-based classification of drugs > Peptidases and inhibitors > Serine peptidases > Chymotrypsin family > F9a
- Target-based classification of drugs > Peptidases and inhibitors > Serine peptidases > Chymotrypsin family > F10
- New drug approvals in Europe [br08329.html] > European public assessment reports (EPAR) authorised medicine
- New drug approvals in the USA, Europe and Japan [br08328.html] > Approval dates by FDA, EMA and PMDA

## Comment
- Prevention of bleeding episodes in patients with hemophilia

## Cross-references
- CAS: 2488745-86-2
- PubChem: 497621210
